Pathway: L-arginine degradation via AST pathway
Organism: Shigella sonnei (strain Ss046)

Class: Amino-acid degradation

Sub-pathway: L-glutamate and succinate from L-arginine
Step 1 of 5: Arginine N-succinyltransferase, gene astA (SSON_1410), UniProt Q3Z294, EC 2.3.1.109
  succinyl-CoA + L-arginine = N(2)-succinyl-L-arginine + CoA + H(+) [RHEA:15185]
  Evidence for the pathway: by sequence model
Step 2 of 5: N-succinylarginine dihydrolase, gene astB (SSON_1412), UniProt Q3Z293, EC 3.5.3.23
  N(2)-succinyl-L-arginine + 2 H2O + 2 H(+) = N(2)-succinyl-L-ornithine + 2 NH4(+) + CO2 [RHEA:19533]
  Function: Catalyzes the hydrolysis of N(2)-succinylarginine into N(2)-succinylornithine, ammonia and CO(2).
  Evidence for the pathway: by sequence model
Step 3 of 5: Succinylornithine transaminase, gene astC (SSON_1409), UniProt Q3Z295, EC 2.6.1.81
  N(2)-succinyl-L-ornithine + 2-oxoglutarate = N-succinyl-L-glutamate 5-semialdehyde + L-glutamate [RHEA:16953]
  Cofactors: pyridoxal 5'-phosphate
  Function: Catalyzes the transamination of N(2)-succinylornithine and alpha-ketoglutarate into N(2)-succinylglutamate semialdehyde and glutamate. Can also act as an acetylornithine aminotransferase.
  Evidence for the pathway: by sequence model
Step 5 of 5: Succinylglutamate desuccinylase, gene astE (SSON_1413), UniProt Q3Z292, EC 3.5.1.96
  N-succinyl-L-glutamate + H2O = L-glutamate + succinate [RHEA:15169]
  Cofactors: Zn(2+)
  Function: Transforms N(2)-succinylglutamate into succinate and glutamate.
  Evidence for the pathway: by sequence model
